Pathway: trehalose degradation
Organism: Salmonella arizonae (strain ATCC BAA-731 / CDC346-86 / RSK2980)

Class: Glycan degradation

Sub-pathway: D-glucose from alpha,alpha-trehalose
Step 1 of 1: Cytoplasmic trehalase, gene treF (SARI_04033), UniProt A9MLK7, EC 3.2.1.28
  alpha,alpha-trehalose + H2O = alpha-D-glucose + beta-D-glucose [RHEA:32675]
  Location: Cytoplasm
  Function: Hydrolyzes trehalose to glucose. Could be involved, in cells returning to low osmolarity conditions, in the utilization of the accumulated cytoplasmic trehalose, which was synthesized in response to high osmolarity.
  Evidence for the pathway: by sequence model
